aureonuclemycin biosynthetic gene cluster from Streptomyces aureus (MIBiG BGC0002461)

Organism: Streptomyces aureus (NCBI taxon 193461)
Biosynthetic class: PKS
Locus: MH025886.1, positions 7927-54031. Evidence linking the locus to the compound: Heterologous expression; Knock-out studies
Annotation: completeness unknown, quality questionable.

Compounds
aureonuclemycin

Genes, in cluster order
AYU66230.1 (272 aa, + strand): TjhR1. predicted role: regulatory
AYU66231.1 (257 aa, + strand): TjhC1
AYU66232.1 (250 aa, + strand): TjhA4. predicted role: biosynthetic, additional; domain order Thioesterase
AYU66233.1 (424 aa, + strand): TjhA1. predicted role: biosynthetic; domain order PKS_KS(Iterative-KS)
AYU66234.1 (424 aa, + strand): TjhA2. predicted role: biosynthetic; domain order PKS_KS(Iterative-KS)
AYU66235.1 (87 aa, + strand): TjhA3. predicted role: biosynthetic, additional; domain order ACP
AYU66236.1 (145 aa, - strand): TjhC2
AYU66237.1 (261 aa, + strand): TjhC3. predicted role: biosynthetic, additional; domain order PKS_KR
AYU66238.1 (324 aa, + strand): TjhC4. predicted role: biosynthetic, additional; domain order Polyketide_cyc2 - Polyketide_cyc2
AYU66239.1 (525 aa, + strand): TjhA5. predicted role: biosynthetic, additional; domain order AMP-binding
AYU66240.1 (210 aa, + strand): TjhO1
AYU66241.1 (250 aa, + strand): TjhD1. predicted role: biosynthetic, additional; domain order PKS_KR
AYU66242.1 (483 aa, + strand): TjhO2. predicted role: biosynthetic, additional
AYU66243.1 (355 aa, + strand): TjhB1. predicted role: biosynthetic, additional; domains NTP_transf_3
AYU66244.1 (327 aa, + strand): TjhB2. predicted role: biosynthetic, additional; domain order NAD_binding_4
AYU66245.1 (575 aa, + strand): TjhO3. predicted role: biosynthetic, additional; domains DAO
AYU66246.1 (341 aa, + strand): TjhD2. predicted role: biosynthetic, additional
AYU66247.1 (488 aa, - strand): TjhR2. predicted role: transport
AYU66248.1 (260 aa, - strand): TjhD3. predicted role: biosynthetic, additional; domain order PKS_KR
AYU66249.1 (222 aa, - strand): TjhR3
AYU66250.1 (593 aa, + strand): TjhO4. predicted role: biosynthetic, additional
AYU66251.1 (340 aa, - strand): TjhD4. predicted role: biosynthetic, additional
AYU66252.1 (240 aa, - strand): TjhU1
AYU66253.1 (221 aa, - strand): TjhR4. predicted role: regulatory
AYU66254.1 (479 aa, + strand): TjhR5. predicted role: transport
AYU66255.1 (294 aa, + strand): TjhU2. predicted role: biosynthetic, additional; domains PIG-L
AYU66256.1 (286 aa, + strand): TjhO5. predicted role: biosynthetic, additional; domain order PKS_ER
AYU66257.1 (470 aa, + strand): TjhR6. predicted role: transport
AYU66258.1 (391 aa, + strand): TjhB3. predicted role: biosynthetic, additional; domains MGT
AYU66259.1 (308 aa, + strand): TjhC5. predicted role: biosynthetic, additional; domain order Polyketide_cyc2
AYU66260.1 (407 aa, + strand): TjhB4. predicted role: biosynthetic, additional; domains MGT
AYU66261.1 (204 aa, - strand): TjhB5. predicted role: biosynthetic, additional; domains dTDP_sugar_isom
AYU66262.1 (434 aa, + strand): TjhB6. predicted role: biosynthetic, additional; domains DegT_DnrJ_EryC1
AYU66263.1 (253 aa, + strand): TjhD5. predicted role: biosynthetic, additional; domain order PKS_KR
AYU66264.1 (467 aa, + strand): TjhB7
AYU66265.1 (368 aa, + strand): TjhB8. predicted role: biosynthetic, additional
AYU66266.1 (553 aa, + strand): TjhA6. predicted role: biosynthetic, additional
AYU66267.1 (333 aa, + strand): TjhB9
AYU66268.1 (344 aa, + strand): TjhB10. predicted role: biosynthetic, additional
AYU66269.1 (403 aa, - strand): TjhO6. predicted role: biosynthetic, additional; domains p450
AYU66270.1 (79 aa, - strand): TjhO7. predicted role: other

References: PMID 31553109